BMP7 (Homo sapiens): relations recorded in Comparative Toxicogenomics Database
Pathway Commons computed the links between genes from records about chemicals. Many just mean that two genes share a chemical or a treatment in the cited papers.

BMP7 changes the state of IGFBP1 [PMID 20085912]; PTK2 [PMID 20696222]; TGFB1 [PMID 20696222].
BMP7 controls expression of ACTA2 [PMID 20696222]; CDH1 [PMID 20696222]; CTNNB1 [PMID 25663515]; ID1; IGFBP1 [PMID 20085912]; VIM [PMID 25663515].
BMP7 controls production of proteoglycan [PMID 22252971].
BMP7 has its expression controlled by EGF [PMID 24758408]; NOG [PMID 27188386].
BMP7 is affected by 17beta-estradiol [PMID 14994273, 15680359, 17823450, 18709148, 19167446, 19484750 and 5 more]; 2,3,7,8-tetrachlorodibenzodioxine [PMID 19619570, 19770486, 33956508]; 5-aza-2'-deoxycytidine [PMID 16367923, 19283074, 27915011]; Aflatoxin B2 alpha [PMID 30157460]; Boron [PMID 21625915]; Enterolactone [PMID 19167446]; Nor-9-carboxy-delta9-THC [PMID 30521419]; Resveratrol [PMID 19167446, 22252971, 23557933]; afimoxifene [PMID 21233418]; aflatoxin B1 [PMID 30157460]; aflatoxin M1 [PMID 30928695]; aldehyde [PMID 25014914]; all-trans-retinoic acid [PMID 15996115, 17196394, 23724009, 23830798]; amphotericin B [PMID 28534445]; aristolochic acid A [PMID 22525892]; arsenite(3-) [PMID 31646340]; benzo[a]pyrene [PMID 19770486, 22316170, 27901495]; bisphenol A [PMID 14994273, 25181051, 30816183, 32417515, 34947998, 35628159]; butanal [PMID 26079696]; cadmium atom [PMID 31646340]; carmustine [PMID 15980968]; coumestrol [PMID 19167446]; dorsomorphin [PMID 27188386]; doxorubicin [PMID 29803840]; entinostat [PMID 26272509, 27188386].
BMP7 is affected by estrogen [PMID 21233418]; folic acid [PMID 21867686]; fulvestrant [PMID 31646340]; lead(0) [PMID 28903495]; mercury dibromide [PMID 26272509, 27188386]; methylarsonous acid [PMID 22108045]; methylmercury chloride [PMID 28001369]; nickel atom [PMID 24768652]; octreotide [PMID 23137853]; panobinostat [PMID 26272509, 27188386]; pasireotide [PMID 23137853]; pentanal [PMID 26079696]; phenylmercury acetate [PMID 26272509, 27188386]; progesterone [PMID 20085912]; propanal [PMID 26079696]; raloxifene hydrochloride [PMID 14699072]; silicon dioxide [PMID 25895662]; sodium arsenite [PMID 28589171, 34032870]; tamoxifen [PMID 14699072]; trichostatin A [PMID 24935251, 26272509, 27188386]; triclosan [PMID 30510588]; valproic acid [PMID 19136453, 21427059, 23179753, 24383497, 24935251, 25979313 and 2 more]; vorinostat [PMID 27188386].
BMP7 is in a complex with BMPR2 [PMID 11752591, 15871923].